A biochemical reaction

Equation
Glycine + 2-Oxoglutarate <=> Glyoxylate + L-Glutamate

Compounds
- L-Glutamate (C00025, C5H9NO4)
- 2-Oxoglutarate (C00026, C5H6O5)
- Glycine (C00037, C2H5NO2)
- Glyoxylate (C00048, C2H2O3)

Substrate-product pairs
- L-Glutamate / 2-Oxoglutarate (RC00006)
- Glycine / Glyoxylate (RC00018)

Pathways
- Glycine, serine and threonine metabolism (map00260)
- Glyoxylate and dicarboxylate metabolism (map00630)
- Metabolic pathways (map01100)
- Biosynthesis of secondary metabolites (map01110)
- Carbon metabolism (map01200)

Modules
- Photorespiration (M00532)

The reaction described above: glycine:2-oxoglutarate aminotransferase
KEGG reaction R00372

Enzymes
- glycine transaminase (EC 2.6.1.4)
- alanine---glyoxylate transaminase (EC 2.6.1.44)
- (EC 2.6.1.-)

Orthologs
- alanine-glyoxylate transaminase / (R)-3-amino-2-methylpropionate-pyruvate transaminase (AGXT2, K00827): human AGXT2; Arabidopsis AGT3, PYD4, AGT2
- alanine-glyoxylate transaminase / serine-glyoxylate transaminase / serine-pyruvate transaminase (AGXT, K00830): human AGXT; budding yeast AGX1; Arabidopsis AGT
- 2-aminoadipate transaminase (LYSN, K05825)
- glutamate--glyoxylate aminotransferase (GGAT, K14272): Arabidopsis GGT1, AOAT2
- glyoxylate aminotransferase (K28204)

Cross-references
- RHEA: 14092
